Edrophonium
Ovis aries, Comparative Toxicogenomics Database, MeSH D004491

Effects on cell and tissue processes:
- Edrophonium results in decreased cholinesterase activity, in Plasma (PMID 32795450)
